The hypothetical signalling pathway leading to endothelium-dependent dilation in static versus pulsatile pressure conditions
Pulse pressure-dependent cerebrovascular eNOS regulation in mice. Adeline Raignault, et al. J Cereb Blood Flow Metab. 2017 Feb;37(2):413-424. PMC5381440, F7

Schematic representation of the hypothetical signalling pathway leading to endothelium-dependent dilation in static versus pulsatile pressure conditions. (a) Under static pressure, flow promotes endothelial-dependent dilation, sensitive to both eNOS inhibition with L-NNA and to PEG-catalase, which degrades H2O2; this suggests that eNOS is uncoupled and produces that, in turn, is converted into the dilatory H2O2 by superoxide dismutase (SOD). Flow-mediated dilation is therefore eNOS-dependent, but mostly NO-independent, as confirmed by the measurement of insignificant NO and large H2O2 production during FMD under static pressure. Flow-mediated dilation is also reduced by the specific NOX2 inhibitor gp91ds-tat, suggesting that NOX2 participates in the dilatory pathway: flow activates an unidentified shear stress sensor, which may stimulate the NOX2/eNOS complex, leading to the production of H2O2 and to dilation. How NOX2 and eNOS are associated remains to be identified. Acetylcholine also promotes a dilation that is reduced by L-NNA, PEG-catalase and gp91 ds-tat, suggesting that FMD and ACh activate similar pathways, i.e. NOX2/eNOS-derived H2O2. Acetylcholine activates the muscarinic receptor, which is associated with the Gq heterotrimeric G-protein; the α-subunit of the Gq protein is coupled to phospholipase C (PLC) that promotes intracellular Ca2+ release, which activates eNOS and, to a lesser extent, endothelium-derived hyperpolarizing factor (EDHF) release. The link between the muscarinic receptor and NOX2/eNOS complex could be through the β-subunit of the Gq protein. (b) Under pulse pressure, flow promotes endothelium-dependent dilation sensitive to L-NNA and gp91ds-tat, but insensitive to PEG-catalase. This suggests that eNOS is coupled and that the NOX2/eNOS complex leads to NO release, as confirmed by the significant NO production during FMD under pulsatile pressure. The nature of the pulse sensor and how it is associated to NOX2/eNOS complex are unknown. Under pulsatile pressure, acetylcholine induces a dilation that is lower than that observed under static pressure; the dilation is reduced by L-NNA, but augmented by gp91ds-tat and by PEG-catalase. The fact that both NOX2 inhibition and favoured H2O2 degradation augment the dilation suggests that the pulsatile pressure promotes production (via NOX2 and possibly other sources) that inactivates eNOS-derived NO. Ach: acetylcholine; EDHF: endothelial-derived hyperpolarizing factor; FMD: flow-mediated dilation; M: muscarinic receptor; NOX: NADPH oxidase; PLC: phospholipase C; PP: pulse pressure; ROS: reactive oxygen species; SOD: superoxide dismutase; SS: shear stress.

Possible Homo sapiens genes, matched automatically to the figure's text: PLCE1, PLCB2, PLCB3, HMOX2, CYBB, PLCD3, PLCB1, FGFR3, SOD3, PLCZ1, PLCD4, GNAQ, PLCB4, NOS3, PLCG2, GNA11, GNA14, SOD2, GNA15, SOD1, PLCD1, PLCG1
